ACYP2 (Homo sapiens): relations recorded in HumanCyc
The pairs below are inferred automatically from reactions and complexes. Any citations are for those, not for the pair itself.

ACYP2 controls consumption of acyl monophosphate.
ACYP2 controls production of carboxylic acid anion.